# Dhrs1, dehydrogenase/reductase (SDR family) member 1 (Mus musculus)

Lipid-related gene in the LIPID MAPS Proteome Database (LMP005416). Gene ID 52585. UniProt Q3TVU9.

Synonyms: 1110029G07Rik; AW112170; D14Ertd484e
Map Location: 14 C3 14 28.19 cM
GO function: oxidoreductase activity (IEA)
GO component: mitochondrial inner membrane (IDA); mitochondrion (IDA)
Domains: Glucose/ribitol dehydrogenase; NAD(P)-binding domain; Short-chain dehydrogenase/reductase SDR